Amlodipine
Cricetinae, Comparative Toxicogenomics Database, MeSH D017311

Effects on cell and tissue processes:
- Amlodipine results in decreased cell death, in Heart (PMID 9700987)
